12-EPOXYPROPANE (cpd21800) in ModelSEED biochemistry

formula C3H6O, charge 0, mass 58.0; SMILES CC1CO1; InChIKey GOOHAUXETOMSMM-UHFFFAOYSA-N

MetaCyc 12-EPOXYPROPANE

Formed in:
- NADH + O2 + H+ + Propene => H2O + NAD + 12-EPOXYPROPANE (rxn25950, EC 1.14.13.69)
- R-OR-S-2-HYDROXYPROPYL-COM <=> CoM + 12-EPOXYPROPANE (rxn43989)
Consumed in:
- H2O + 12-EPOXYPROPANE <=> 1,2-Propanediol (rxn43674)